Possible Homo sapiens genes, matched automatically to the figure's text: EGFR, STAT3, KEAP1

Caption: Summary of the major signaling mechanisms targeted by paeoniflorin that affect apoptosis, inflammation, and oxidative stress. The structure of the terpine glucoside, paenoniflorin, ([(1R,2S,3R,5R,6R,8S)-6-hydroxy-8-methyl-3-[(2S,3R,4S,5S,6R)-3,4,5-trihydroxy-6-(hydroxymethyl)oxan-2-yl]oxy-9,10-dioxatetracyclo[4.3.1.02,5.03,8]decan-2-yl]methyl benzoate ) is presented in the inserts. Paenoniflorin has been reported to exert antiapoptic effects by attenuating the actions of the Gq protein-coupled receptors like the adenosine 1 (AT1R) and their interactions with the epithelial growth factor receptor (EGFR) by inhibiting the Gq, MAPK and nuclear factor kappa-light-chain-enhancer of activated B cells (NF-κB). The anti-inflammatory effects of Paeononiflorin are largely related to its ability to inhibit interleukin 6 (IL-6) and other cytokine mediated activation of the janus kinase (JAK)/signal transducer, and activator of transcription 3 (STAT3) pathway. Paeononiflorin also opposes oxidative stress by enhancing the activity of the Kelch ECH associating protein 1 (Keap1)-Nrf 2 signaling pathway which enhances the transcription and expression of antioxidative stress enzymes.
Paper: Recent Insights into the Protective Mechanisms of Paeoniflorin in Neurological, Cardiovascular, and Renal Diseases. Feng Jiao, et al. J Cardiovasc Pharmacol. ;77(6):728-734. PMC8169546, F1
Pathway figure: The Protective Mechanisms of Paeoniflorin in Neurological, Cardiovascular, and Renal Diseases
